kdm5c (ZFIN:ZDB-GENE-060810-94)
Organism: Danio rerio
Type: Gene Ontology causal activity model

Annotated activities:
- kdm5c acts causally upstream of or within negative regulation of neuron apoptotic process [PMID 17320160]